The Carnocyclin A (Carnocyclin) Family (TC 1.C.90)
==================================================

Transporter Classification Database family. Class 1: Channels/Pores; subclass 1.C: Pore-Forming Toxins (Proteins and Peptides). Superfamily: Circular Bacterial Bacteriocin (CBB) Superfamily.

Carnocyclin A (CclA) is a 60-amino acid circular bacteriocin produced by Carnobacterium maltaromaticum UAL307. It exhibits potent activity against many Gram-positive bacteria. Lipid bilayer and single channel recording techniques were applied to study the molecular mechanisms by which CclA interacts with the lipid membrane and exerts its antimicrobial effects. Gong et al. 2009 showed that CclA can form ion channels with a conductance of 35 pS in a 150 mM NaCl solution. Channel activity displays a linear current-voltage relationship, is anion-selective, and its activation is strongly voltage-dependent. The formation of ion channels by CclA is driven by the presence of a negative membrane potential and may result in dissipation of the membrane potential.

An amide bond links the N and C termini of this bacteriocin, imparting stability and structural integrity to this peptide. Several other circular bacteriocins have been reported, yet only one (enterocin AS-48) has been structurally characterized. Martin-Visscher et al. (2008;2009) have determined the solution structure of CclA by NMR and further examined its anion binding and membrane channel properties. The results revealed that CclA preferentially binds halide anions and has a structure that is surprisingly similar to that of AS-48 despite low sequence identity, a different oligomeric state, and disparate function. CclA folds into a compact globular bundle, comprised of four helices surrounding a hydrophobic core. NMR studies show two fluoride ion binding modes for CclA. Although other circular bacteriocins are likely to have diverse mechanisms of action, many may have a common structural motif. This shared three-dimensional arrangement resembles the fold of mammalian saposins, peptides that either directly lyse membranes or serve as activators of lipid-degrading enzymes (Martin-Visscher et al., 2009).

The reaction catalized by Carnocyclin A is:

Ions (in) → Ions (out)